Category: GET4-GET5 transmembrane domain recognition complex subunits
Organism: Homo sapiens
Source: HGNC, mainclass

Members (4):
- GET3, GET4, SGTA, UBL4A